Vinculin (VCL, UniProt P18206)

Organism: Homo sapiens

Reactions it takes part in:
TGF-beta receptor type-1 + Vinculin => MMP-9
TGF-β + Vinculin => MMP-9
TGF-beta receptor type-1 + Vinculin + E-Cadherin => MMP-9 + Vimentin + E-Cadherin
TGF-beta receptor type-1 + Vinculin + E-Cadherin => MMP-9 + Vimentin; catalysed by 	 3,4-dihydroxy 2-butanone 4-phosphate synthase
TGF-beta receptor type-1 + Vinculin + E-Cadherin => MMP-9 + Vimentin

Regulation:
Vinculin inhibits (-) TGF-beta receptor type-1
TGF-beta receptor type-1 inhibits (-) Vinculin
TGF-beta receptor type-1 activates (+) Vinculin

Function:
Actin filament (F-actin)-binding protein involved in cell-matrix adhesion and cell-cell adhesion. Regulates cell-surface E-cadherin expression and potentiates mechanosensing by the E-cadherin complex. May also play important roles in cell morphology and locomotion.